Curated chemical-gene interactions, Comparative Toxicogenomics Database
Organism: Bombyx mori

Effects on cell and tissue processes:
- the compound results in increased response to odorant, in Arthropod Antennae (PMID 10667991)

Compound: decanaldehyde (MeSH C021170)
